# SLC35A3
Organism: Homo sapiens
Identifier: Q9Y2D2
Protein name: UDP-N-acetylglucosamine transporter

Regulation collected from pathway and interaction resources:
FOXP3 (Forkhead box protein P3) regulates transcription of SLC35A3 [HTRIdb; PMID 20554955]

Intercellular roles and location: intracellular, receptor, transmembrane